Cabergoline
Homo sapiens, Comparative Toxicogenomics Database, MeSH D000077465

Cabergoline results in increased expression of protein:
- BDNF (PMID 35104500)

Cabergoline results in increased expression of protein modified form:
- CREB1 (PMID 35104500)

Cabergoline results in decreased expression of protein:
- PRL (PMID 15377706)

Cabergoline results in decreased secretion of protein:
- PRL (PMID 2570719)

Interactions in context:
- Cabergoline binds to and results in increased activity of DRD2 protein (PMID 35104500)
